Salicylamide (JAN/USP/INN)
KEGG drug D01811

Properties:
* Formula: C7H7NO2
* Exact mass: 137.0477
* Mol weight: 137.14

Efficacy:
* Analgesic

Targets:
* PTGS1 (COX1)
* PTGS2 (COX2)

Pathways of the targets:
* Arachidonic acid metabolism (hsa00590)

Class:
* Anti-inflammatory
* DG01504  Nonsteroidal anti-inflammatory drug (NSAID)
* DG01909  Anti-inflammatory drug, salicylic acid derivatives

Classification:
* Anatomical Therapeutic Chemical (ATC) classification > N NERVOUS SYSTEM > N02 ANALGESICS > N02B OTHER ANALGESICS AND ANTIPYRETICS > N02BA Salicylic acid and derivatives > N02BA05 Salicylamide
* Classification of Japanese OTC drugs > Agents for nervous and sensory systems > 01 Cold remedy (oral use)
* Classification of Japanese OTC drugs > Agents for nervous and sensory systems > 03 Antipyretic analgesic agents
* Risk category of Japanese OTC drugs > Designated second-class OTC drugs > Inorganic and organic chemicals > Salicylamide
* Risk category of Japanese OTC drugs > Second-class OTC drugs > Inorganic and organic chemicals > Salicylamide
* Drug groups > Anti-inflammatory > DG01504  Nonsteroidal anti-inflammatory drug (NSAID) > DG01909  Anti-inflammatory drug, salicylic acid derivatives
* Target-based classification of drugs > Enzymes > Oxidoreductases (EC1) > Prostaglandin synthase > PTGS1 (COX1)
* Target-based classification of drugs > Enzymes > Oxidoreductases (EC1) > Prostaglandin synthase > PTGS2 (COX2)

Comment:
* Salicylic acid derivative
* ATC code: N02BA05
* Product (mixture): D04044<JP> D04046<JP>

Cross-references:
* CAS: 65-45-2
* PubChem: 7848873
* ChEBI: 32114
* PDB-CCD: OHB[PDBj]
* LigandBox: D01811
* J-GLOBAL: J1.408G
